A lipid-related gene of Saccharomyces cerevisiae S288c (LIPID MAPS Proteome Database).

EC Number: 3.1.3.-
Function: Dihydrosphingosine 1-phosphate phosphatase required for efficient ceramide synthesis from exogenous sphingoid bases. Involved in endocytosis and calcium-mediated signaling. {ECO:0000269 PubMed:10477278, ECO:0000269 PubMed:10563329, ECO:0000269 PubMed:10856228, ECO:0000269 PubMed:11278643, ECO:0000269 PubMed:11967828, ECO:0000269 PubMed:12493772, ECO:0000269 PubMed:12684378, ECO:0000269 PubMed:12786943, ECO:0000269 PubMed:9195906, ECO:0000269 PubMed:9353337, ECO:0000269 PubMed:9419344}.
Ptm: Glycosylated. {ECO:0000269 PubMed:12786943}.
Similarity: Belongs to the type 2 lipid phosphate phosphatase family. {ECO:0000305}.
Subcellular Location: Endoplasmic reticulum membrane {ECO:0000269 PubMed:10477278, ECO:0000269 PubMed:10563329, ECO:0000269 PubMed:9353337}; Multi-pass membrane protein {ECO:0000269 PubMed:10477278, ECO:0000269 PubMed:10563329, ECO:0000269 PubMed:9353337}.
KEGG pathways: Sphingolipid metabolism
Reactome pathways: Sphingolipid de novo biosynthesis; Sphingolipid metabolism
GO function: sphingosine-1-phosphate phosphatase activity (IDA)
GO process: calcium-mediated signaling (IMP); dephosphorylation (IDA); sphingolipid biosynthetic process (TAS)
GO component: endoplasmic reticulum (IDA); integral component of membrane (IEA)
Domains: Phosphatidic acid phosphatase type 2/haloperoxidase

Together, these records describe LCB3, sphinganine kinase LCB3 (Saccharomyces cerevisiae S288c).